Complex: Polycomb repressive complex 1, RING1-PCGF4-CBX7-PHC2 variant
Organism: Homo sapiens
Complex Portal accession: CPX-7514
Also called: RING1A-BMI1-CBX7-PHC2 complex; cPRC1.4 complex; Canonical PRC1 complex

E3 ubiquitin-protein ligase that acts as a transcriptional repressor by mediating the monoubiquitination of Lys-119 of histone H2A, compacting chromatin, stalling RNA polymerase II and transcriptionally silencing genes. CBX7 plays a role in stem cell self-renewal.

Properties: The RING1 and PCGF components associate through extensive contacts between partially hydrophilic surfaces of their RING fingers, forming a heterodimeric RING ubiquitin ligase. The Ub-like motif in RING1 binds the CBX protein. Ub-like motifs of PCGF2/4 proteins bind PHC family members. PRC1 aggregates may form in a cooperativity-driven, hierarchical manner, for example through heterodimerization of RING1-RING2. MBT domain (IPR004092) proteins are often found associated with these complexes.

Gene Ontology: chromatin (GO:0000785); heterochromatin formation (GO:0031507); PRC1 complex (GO:0035102); negative regulation of DNA-templated transcription (GO:0045892); histone ubiquitin ligase activity (H2A-K119 specific) (GO:0140862)

Components:
- CBX7 (Chromobox protein homolog 7, UniProt O95931)
- BMI1 (Polycomb complex protein BMI-1, UniProt P35226)
- RING1 (E3 ubiquitin-protein ligase RING1, UniProt Q06587)
- PHC2 (Polyhomeotic-like protein 2, UniProt Q8IXK0)

EC: 2.3.2.27
Evidence: biological system reconstruction evidence based on inference from background scientific knowledge used in manual assertion (ECO:0005547)
References: PMID 33202645, PMID 34009336, PMID 34659360, PMID 34680880